Plant Dehydrins: Expression, Regulatory Networks, and Protective Roles in Plants Challenged by Abiotic Stress
Plant Dehydrins: Expression, Regulatory Networks, and Protective Roles in Plants Challenged by Abiotic Stress. Zhenping Sun, et al. Int J Mol Sci. 2021 Dec;22(23):12619. PMC8657568, F3

The calcium signal pathway has a wide range of regulatory effects on dehydrin expression. Sensors in the plasma membrane are stimulated by abiotic stress and promote the production of the secondary messenger Ca2+. Changes in calcium concentration are perceived by the calcium sensor proteins CDPKs, CBLs, CMLs, and CaMs. The latter either participate in the ABA signaling pathway or initiate phosphorylation/dephosphorylation cascade reactions of TFs such as CAMTAs and CBFs that eventually participate in dehydrin gene activation. CRLK1/2 regulates COR in the upstream of the MEKK1-MKK2-MPK4 cascade pathway. We use arrows and bars showing positive and negative adjustment, respectively.

Possible Homo sapiens genes, matched automatically to the figure's text: ICE1, CALM1, CALM2, CALM3, KRIT1, CAMKMT, CEBPZ, MAP3K1, MAP3K2, MAP3K3, MAP3K4, MAP3K5, MAP3K6, MAP3K7, MAP3K8, MAP3K9, MAP3K10, MAP3K11, MAP3K12, MAP3K13, MAP3K14, MAP3K15, MAP3K19, MAP3K20, MAP3K21, ARAF, BRAF, RAF1, TAOK1, TAOK2, TAOK3, MAP2K2
